Curated chemical-gene interactions, Comparative Toxicogenomics Database
Organism: Macaca mulatta

Interactions in context:
- ADH1A protein binds to and results in increased metabolism of the compound (PMID 1618764)
- OPRM1 protein affects the susceptibility to the compound (PMID 17339526)

Compound: Ethanol (MeSH D000431)
